A compound

Properties:
  Formula: C20H28O3
  Exact mass: 316.2038
  Mol weight: 316.43

The compound described above: Mytatrienediol
KEGG compound C14242
Also called: 17-alpha-Methylestriol 3-methyl ether; 16beta-Hydroxy-16-methyl-3-methylether-17beta-estradiol

Cross-references:
  CAS: 5108-94-1
  PubChem: 7847052
  ChEBI: 34859
  NIKKAJI: J79.385J
